# 3-Methylamino-L-alanine
KEGG compound C08291

[Properties]
  Formula: C4H10N2O2
  Exact mass: 118.0742
  Mol weight: 118.13

[Cross-references]
  CAS: 15920-93-1
  PubChem: 10489
  ChEBI: 28190 73169
  KNApSAcK: C00001380
  PDB-CCD: YFQ[PDBj]
  NIKKAJI: J82.463A
